Cancer-selective strategy to target the NFKB signalling pathway
NF-κB in the crosshairs: Rethinking an old riddle. Jason Bennett, et al. Int J Biochem Cell Biol. 2018 Feb;95:108-112. PMC6562234, F1

The cancer-selective strategy to target the NF-κB signalling pathway. Schematic representation of the canonical pathway of NF-κB activation. Depicted in black are the main conventional therapeutic strategies, which have thus far been used to generate pharmacological NF-κB inhibitors. Also depicted in red is one of the emerging approaches aimed at developing a therapeutic inhibitor of a functionally critical and cancer cell-restricted downstream effector of the pathogenic survival axis of the NF-κB pathway. Also shown is the D-tripeptide inhibitor of the GADD45β/MKK7 complex, DTP3, which selectively targets this GADD45β-dependent survival axis of the NF-κB pathway, yielding cancer cell-selective therapeutic activity, thereby circumventing the preclusive limitations of global IKKβ/NF-κB inhibitors.

Possible Homo sapiens genes, matched automatically to the figure's text: CHUK, IKBKB, IKBKG, IKBKE, TBK1, APP, SUCLA2, RELA, CD40, ARHGEF7, ASCC1, H3P40, NFKB1, PSMA1, PSMA2, PSMA3, PSMA4, PSMA5, PSMA6, PSMA7, PSMA8, PSMB1, PSMB10, PSMB2, PSMB3, PSMB4, PSMB5, PSMB6, PSMB7, PSMB8, PSMB9, PSMC1, PSMC2, PSMC3, PSMC4, PSMC5, PSMC6, PSMD1, PSMD10, PSMD11, PSMD12, PSMD13, PSMD14, PSMD2, PSMD3, PSMD4, PSMD5, PSMD6, PSMD7, PSMD8, PSMD9, PSME1, PSME2, PSME3, PSMF1, SEM1, USP5, GADD45B, MAP2K7, MAPK8, MAPK9, MAPK10, NFKBIA
